Automatic matches of the figure's words to Homo sapiens gene names (unchecked): RUNX2, GLI1, TCF7, PTCH1, PTH1R, FGFR2, FGFR3, SP7, PTHLH

Caption: Ihh is required for Runx2 expression, and hedgehog signaling and Runx2 induce the differentiation of multipotent mesenchymal cells into preosteoblasts in endochondral bone. Runx2 activates the hedgehog signaling pathway through the induction of Ihh, Gli1, and Ptch1. Runx2, Sp7, and the canonical Wnt signaling pathway induce the differentiation of preosteoblasts into immature osteoblasts. Runx2 induces Sp7 expression at the preosteoblast stage, Runx2 activates the Wnt signaling pathway through the induction of Tcf7 and Wnt10b expression, and Sp7 and Tcf7 activate a Runx2 enhancer. Runx2 and Sp7 induce the differentiation of immature osteoblasts into mature osteoblasts. Runx2 induces the proliferation of multipotent mesenchymal cells, osteoprogenitors, and preosteoblasts through the regulation of Fgf, hedgehog, Wnt, and Pthlh signaling pathway genes. The mutual regulation between Runx2 and the signaling pathways, including hedgehog, Fgf, Wnt, and Pthlh, or Sp7 plays important roles in the proliferation and differentiation of osteoblast-lineage cells and their progenitors.
Paper: Molecular Mechanism of Runx2-Dependent Bone Development. Toshihisa Komori. Mol Cells. 2020 Feb 29;43(2):168-175. PMC7057844, F2
Pathway figure: Molecular Mechanism of Runx2-Dependent Bone Development
